Type: protein
Organism: Homo sapiens

Curated causal relations that act on it:
APC (Adenomatous polyposis coli protein) represses the expression of [this protein] by transcriptional regulation.
  Evidence (PMID 12112318; Homo sapiens): APC-dependent regulation of [this protein] in human colon tumor cells Upon induction of APC expression, ODC promoter activity and RNA levels were suppressed

Regulated entity: ODC1
Identifier: P11926
Protein name: Ornithine decarboxylase